# hsa-miR-3158-3p

Organism: Homo sapiens
Source: DIANA-TarBase

Experimentally supported targets (16):
- PAQR3 (progestin and adipoQ receptor family member 3)
- SNU13 (small nuclear ribonucleoprotein 13)
- MYBL1 (MYB proto-oncogene like 1)
- MAML1 (mastermind like transcriptional coactivator 1)
- GRM2 (glutamate metabotropic receptor 2)
- RRM2 (ribonucleotide reductase regulatory subunit M2)
- P2RY10 (P2Y receptor family member 10)
- MKNK2 (MAPK interacting serine/threonine kinase 2)
- SSH2 (slingshot protein phosphatase 2)
- CCT2 (chaperonin containing TCP1 subunit 2)
- N4BP1 (NEDD4 binding protein 1)
- ZNF414 (zinc finger protein 414)
- NUP62 (nucleoporin 62)
- KLHDC10 (kelch domain containing 10)
- MYCBP2 (MYC binding protein 2)
- TNFRSF8 (TNF receptor superfamily member 8)
